CTP biosynthesis via de novo pathway in Prochlorococcus marinus (strain NATL1A)

Class: Pyrimidine metabolism

Sub-pathway: UDP from UMP (UMPK route)
Step 1 of 1: Uridylate kinase, gene pyrH (NATL1_05791), UniProt A2C0Y1, EC 2.7.4.22
  UMP + ATP = UDP + ADP [RHEA:24400]
  Regulation: Inhibited by UTP.
  Location: Cytoplasm
  Evidence for the pathway: by sequence model

Sub-pathway: CTP from UDP
Step 2 of 2: CTP synthase, gene pyrG (NATL1_21631), UniProt A2C5F9, EC 6.3.4.2
  UTP + L-glutamine + ATP + H2O = CTP + L-glutamate + ADP + phosphate + 2 H(+) [RHEA:26426]
  L-glutamine + H2O = L-glutamate + NH4(+) [RHEA:15889]
  UTP + NH4(+) + ATP = CTP + ADP + phosphate + 2 H(+) [RHEA:16597]
  Regulation: Allosterically activated by GTP, when glutamine is the substrate; GTP has no effect on the reaction when ammonia is the substrate. The allosteric effector GTP functions by stabilizing the protein conformation that binds the tetrahedral intermediate(s) formed during glutamine hydrolysis. Inhibited by the product CTP, via allosteric rather than competitive inhibition.
  Function: Catalyzes the ATP-dependent amination of UTP to CTP with either L-glutamine or ammonia as the source of nitrogen. Regulates intracellular CTP levels through interactions with the four ribonucleotide triphosphates.
  Evidence for the pathway: by sequence model
